MNXR180290: Sulfite:ferricytochrome-c oxidoreductase

Reaction: 2 an oxidized c-type cytochrome (MNXM230) + sulfite (MNXM726339) + H2O (WATER) = sulfate (MNXM58) + 2 Cytochrome c2 (MNXM731962)
Not balanced or not checked.
Compounds:
- an oxidized c-type cytochrome (MNXM230; metacycM:Cytochromes-C-Oxidized), C34H32FeN4O4S2*2, charge -1, SMILES [*]SC(C)C1=C(C)C2=CC3=C(C(C)S[*])C(C)=C4C=C5C(C)=C(CCC(=O)[O-])C6=[N+]5[Fe-]5(N7C(=CC1=[N+]25)C(C)=C(CCC(=O)[O-])C7=C6)N43
- sulfite (MNXM726339; chebi:17359), O3S, charge -2, SMILES O=S([O-])[O-]
- H2O (WATER; mnx:WATER), H2O, charge 0, SMILES [H]O[H]
- sulfate (MNXM58; chebi:16189), O4S, charge -2, SMILES O=S(=O)([O-])[O-]
- Cytochrome c2 (MNXM731962; seedM:cpd00110), C42H42FeN8O8S2*4, charge -2, SMILES [*]NC(=O)[C@H](CSC(C)C1=C(C)C2=N/C1=C\C1=C(C)C(CCC(=O)[O-])=C3/C=C4\N=C(/C=C5/C(C)=C(C(C)SC[C@H](NC([*])=O)C(=O)N[*])/C(=C/2)N5[Fe]N13)C(C)=C4CCC(=O)[O-])NC([*])=O

The same reaction in each source database:
- ModelSEED rxn33261 (Sulfite:ferricytochrome-c oxidoreductase; rxn1555_c): H2O + Sulfite + 2 Cytochromes-C-Oxidized = Sulfate + 2 H+ + 2 Cytochrome c2+
- ModelSEED rxn33263 (Sulfite:ferricytochrome-c oxidoreductase; rxn1555_m): H2O + Sulfite + 2 Cytochromes-C-Oxidized = Sulfate + 2 H+ + 2 Cytochrome c2+
